Relations of Homo sapiens TSPY4 in Comparative Toxicogenomics Database, through Pathway Commons

TSPY4 is affected by benzo[a]pyrene [PMID 27901495].